RDH10 (Homo sapiens): relations recorded in Comparative Toxicogenomics Database
Pathway Commons computed the links between genes from records about chemicals. Many just mean that two genes share a chemical or a treatment in the cited papers.

RDH10 catalyses a step that precedes the step catalysed by CYP1A1 [PMID 10874126, 16982809]; CYP26A1 [PMID 12091498, 16982809, 17460545, 25492813]; CYP2C8 [PMID 10874126, 16982809]; CYP2C9 [PMID 10874126, 16982809]; CYP3A4 [PMID 10874126, 16982809].
RDH10 changes the state of AKR1C3 [PMID 16982809, 32588086]; ALB [PMID 16569428, 16608438, 16982809, 17184834, 17217919]; AMBP [PMID 16461020, 16982809]; ANGPT2 [PMID 16982809, 17170094]; APOA2 [PMID 8668150, 16982809]; APOD [PMID 16982809, 28182653]; APP [PMID 16982809, 17199430, 19476501]; AREG [PMID 16982809, 17763283]; ATG12 [PMID 16982809, 28978663]; ATG5 [PMID 16982809, 28978663]; BAX [PMID 16242776, 16982809]; BID [PMID 16982809, 18098270]; BTG2 [PMID 16782888, 16982809]; CAMK2G [PMID 16982809, 17431504]; CASP3 [PMID 15703382, 16135400, 16242776, 16291826, 16568081, 16826196 and 8 more]; CASP7 [PMID 16166294, 16982809]; CASP8 [PMID 16135400, 16242776, 16982809, 18098270]; CASP9 [PMID 16166294, 16826196, 16982809, 17387344, 17701358]; CCNA2 [PMID 12012012, 16982809]; CCNE1 [PMID 16765349, 16766008, 16982809]; CCNH [PMID 16935935, 16982809]; CD1D [PMID 16982809, 17392484]; CDK2 [PMID 12012012, 16765349, 16766008, 16982809]; CEBPA [PMID 16226872, 16325577, 16608438, 16982809]; CEBPB [PMID 16352814, 16982809, 17656649, 19690170].
RDH10 changes the state of CEBPE [PMID 16982809, 17431504]; CRABP2 [PMID 15958702, 16919229, 16979656, 16982809, 17387344]; CREBBP [PMID 16417649, 16757381, 16982809, 17307735]; CRIPTO [PMID 16954206, 16982809]; CRIPTO3 [PMID 16954206, 16982809]; CXCL12 [PMID 16982809, 17656649]; CXCL16 [PMID 16142401, 16982809]; CXCL8 [PMID 16982809, 17235257, 17763283]; CYP26A1 [PMID 16982809, 21906690]; CYP26B1 [PMID 16982809, 21906690]; CYP26C1 [PMID 16982809, 21906690]; CYP7A1 [PMID 16982809, 30709899]; DAXX [PMID 16982809, 19690170]; DFFA [PMID 16982809, 17701358, 17960384]; DPYSL2 [PMID 16982809, 17229153]; DRD2 [PMID 16982809, 26655721]; FOLR2 [PMID 16740727, 16982809]; FOS [PMID 16982809, 30709899]; GDNF [PMID 16849523, 16982809]; H3-4 [PMID 15959780, 16982809]; H4C1 [PMID 16982809, 17079450]; H4C11 [PMID 16982809, 17079450]; H4C12 [PMID 16982809, 17079450]; H4C13 [PMID 16982809, 17079450]; H4C14 [PMID 16982809, 17079450].
RDH10 changes the state of H4C15 [PMID 16982809, 17079450]; H4C16 [PMID 16982809, 17079450]; H4C2 [PMID 16982809, 17079450]; H4C3 [PMID 16982809, 17079450]; H4C4 [PMID 16982809, 17079450]; H4C5 [PMID 16982809, 17079450]; H4C6 [PMID 16982809, 17079450]; H4C8 [PMID 16982809, 17079450]; H4C9 [PMID 16982809, 17079450]; HAS2 [PMID 16982809, 17307735]; HGF [PMID 11223164, 16982809, 17170094]; HNF4A [PMID 16982809, 30709899]; IFNG [PMID 11970994, 16872382, 16982809]; IGF2 [PMID 16680587, 16982809]; IGF2R [PMID 16680587, 16982809]; IL10 [PMID 16872382, 16982809, 17209053]; IL12A [PMID 16982809, 17118196]; IL12B [PMID 16982809, 17118196]; IL1B [PMID 16982809, 26892147]; IL2 [PMID 12421932, 16982809]; IL4 [PMID 16872382, 16982809]; IL6 [PMID 16982809, 17763283]; INS [PMID 16473924, 16982809]; IRF1 [PMID 16530516, 16982809]; ITGAV [PMID 11369141, 11718225, 16982809].
RDH10 changes the state of ITGB1 [PMID 11369141, 11718225, 16982809]; JUN [PMID 16982809, 30709899]; LCN1 [PMID 16461020, 16982809]; LCN2 [PMID 16671099, 16982809]; MAPT [PMID 16417947, 16982809, 26655721]; MED1 [PMID 16982809, 17307735]; MIR223 [PMID 16325577, 16982809]; MMP2 [PMID 16982809, 21274875, 24374174]; NCOA1 [PMID 15578590, 16982809]; NCOA2 [PMID 15578590, 16982809]; NCOA3 [PMID 15578590, 16456540, 16982809, 17307735]; NFIA [PMID 16325577, 16982809]; NOS2 [PMID 16982809, 17306764]; NPHS1 [PMID 12660332, 16982809]; NPM1 [PMID 16982809, 17318229]; NR1I3 [PMID 16982809, 31312845]; NR4A1 [PMID 14592536, 16982809]; NR6A1 [PMID 16954206, 16982809]; OBP2A [PMID 16461020, 16982809]; PARP1 [PMID 14519626, 16168621, 16826196, 16982809, 17387344, 21626648 and 1 more]; PAX3 [PMID 16982809, 17229153]; PCNA [PMID 16055921, 16982809]; PDK4 [PMID 16757381, 16982809]; PML [PMID 12130515, 16935935, 16982809, 28130038]; POU2F1 [PMID 16352814, 16982809].
RDH10 changes the state of PPARG [PMID 14506281, 16982809]; PPP2CA [PMID 16206244, 16982809]; PRAME [PMID 16179254, 16982809]; PRMT1 [PMID 16782888, 16982809]; PTGDS [PMID 16461020, 16982809, 22043816]; PTK2 [PMID 11369141, 12431242, 14519626, 15688020, 16168621, 16196285 and 20 more]; RARA [PMID 1318502, 12130515, 14592536, 15171703, 15578590, 16055921 and 14 more]; RARB [PMID 15958702, 15959780, 16740727, 16982809, 17079450, 17387344 and 1 more]; RARG [PMID 1318502, 9144408, 12504905, 15615532, 16417947, 16740727 and 8 more]; RB1 [PMID 16226872, 16982809]; RBL2 [PMID 16206244, 16982809]; RBP1 [PMID 16982809, 17079450]; RBP4 [PMID 16461020, 16982809]; RORB [PMID 16982809, 31195007]; RXRA [PMID 14592536, 15171703, 16757381, 16946489, 16982809, 17306764 and 6 more]; RXRB [PMID 15958702, 16982809, 23843199]; RXRG [PMID 16982809, 23843199]; SAT1 [PMID 14506281, 16982809]; SCN2A [PMID 16982809, 26655721]; SIN3A [PMID 16782888, 16982809]; SLCO1A2 [PMID 16982809, 22474172]; SNAP25 [PMID 16982809, 26655721]; SP1 [PMID 16740727, 16757381, 16982809, 17307735]; SPI1 [PMID 16352814, 16982809]; SPTAN1 [PMID 16826196, 16982809].
RDH10 changes the state of TFAP2A [PMID 16982809, 17229153, 17318229]; TGFA [PMID 16473924, 16982809]; TGFB1 [PMID 16982809, 17098229]; TGFB2 [PMID 15970678, 16473924, 16982809]; THRB [PMID 16982809, 31566444]; TP53 [PMID 15674351, 16982809]; TUBB3 [PMID 16982809, 26655721]; VDR [PMID 16982809, 22474172]; VEGFA [PMID 16096774, 16116481, 16982809, 17170094, 19910455]; XAF1 [PMID 16530516, 16982809]; ZMYND8 [PMID 16982809, 26655721].
RDH10 controls production of all-trans-retinoic acid [PMID 16982809].
RDH10 has its expression controlled by NOG [PMID 27188386]; PPARA [PMID 19710929]; PPARG.
RDH10 is affected by 2,3,7,8-tetrachlorodibenzodioxine [PMID 19770486, 28213091, 29704546]; 2-palmitoylglycerol [PMID 37199045]; 4,4'-sulfonyldiphenol [PMID 34186270]; Dasatinib [PMID 20579391]; N(alpha)-methyl-L-tryptophan [PMID 31054353]; N-nitrosodiethylamine [PMID 21527772]; Rosiglitazone [PMID 16982809]; aflatoxin B1 [PMID 21641981]; all-trans-retinoic acid [PMID 20488242, 21934132, 33167477]; benzo[a]pyrene [PMID 27901495]; bisphenol A [PMID 29275510, 31601247, 34186270, 34585602]; butanal [PMID 26079696]; cisplatin [PMID 27392435]; cobalt dichloride [PMID 19320972]; dorsomorphin [PMID 27188386]; doxorubicin [PMID 29803840, 30031762]; geldanamycin [PMID 26705709]; ivermectin [PMID 32959892]; methylisothiazolinone [PMID 31629900]; paracetamol [PMID 21420995]; phenylmercury acetate [PMID 26272509, 27188386]; pioglitazone [PMID 30031879]; pirinixic acid [PMID 19710929]; silicon dioxide [PMID 25895662]; sulforaphane [PMID 31838189].
RDH10 is affected by theophylline [PMID 18951874]; urethane [PMID 28818685]; valproic acid [PMID 23179753, 24383497, 24935251, 25979313, 26272509, 27188386 and 1 more]; zoledronic acid [PMID 24714768].